D-histidine + O2 + H2O = 3-(imidazol-5-yl)pyruvate + H2O2 + NH4(+)
Rhea reaction RHEA:78227

Participants:
- D-histidine [D-histidine zwitterion]: CHEBI:142967; formula C6H9N3O2, charge 0; SMILES [NH3+][C@H](Cc1c[nH]cn1)C(=O)[O-]
- O2 [dioxygen]: CHEBI:15379; formula O2, charge 0; SMILES O=O
- H2O [water]: CHEBI:15377; formula H2O, charge 0; SMILES O
- 3-(imidazol-5-yl)pyruvate: CHEBI:58133; formula C6H5N2O3, charge -1; SMILES O=C([O-])C(=O)Cc1cnc[nH]1
- H2O2 [hydrogen peroxide]: CHEBI:16240; formula H2O2, charge 0; SMILES OO
- NH4(+) [ammonium]: CHEBI:28938; formula H4N, charge 1; SMILES [NH4+]
Reaction SMILES (left to right): [NH3+][C@H](CC1=CNC=N1)C(=O)[O-].O=O.[H]O[H]>>O=C([O-])C(=O)CC1=CN=CN1.[H]OO[H].[H][N+]([H])([H])[H]
Status: approved, chemically balanced.
Gene Ontology function: GO:0003884 D-amino-acid oxidase activity
Specific form of: a D-alpha-amino acid + O2 + H2O = a 2-oxocarboxylate + H2O2 + NH4(+) (RHEA:21816)

Enzymes curated in Swiss-Prot (7 proteins, 7 organisms):
- Cryptococcus deuterogattii (strain R265) (Cryptococcus gattii VGII (strain R265)): DAO2, D-amino-acid oxidase 2 (A0A095C6S0; physiological direction left-to-right; experimental; PMID:26132227)
- Dictyostelium discoideum (Social amoeba): ddo-1, D-amino-acid oxidase (Q556W1; physiological direction left-to-right; experimental; PMID:29740415)
- Dugesia ryukyuensis (Freshwater planarian flatworm): daao, D-amino acid oxidase (T2HG31; physiological direction left-to-right; experimental; PMID:24434168)
- Glutamicibacter protophormiae (Brevibacterium protophormiae): dao, D-amino-acid oxidase (Q7X2D3; physiological direction left-to-right; experimental; PMID:36889103)
- Rasamsonia emersonii (Thermophilic fungus) (Talaromyces emersonii): DAO1, D-amino-acid oxidase (A0A499UB99; physiological direction left-to-right; experimental; PMID:31420577)
- Rhodotorula toruloides (Yeast) (Rhodosporidium toruloides): DAO1, D-amino-acid oxidase (P80324; physiological direction left-to-right; experimental; PMID:26132227)
- Unknown prokaryotic organism: dao, D-amino-acid oxidase (A0A0E3JXD9; physiological direction left-to-right; experimental; PMID:25900453)

Literature: PMID:31420577
